# ywfA

Organism: Bacillus subtilis 168
Source: DBTBS 4.1

Genes
Genes Synonyms Direction Genome position Function COG ID
ywfA ipa-79d - 3874332..3875570 COG2814G

Operon evidence: Genome analysis
Reference: Presecan E, et al. (1997)

Promoters

No Data

Terminator

Terminator sequence Absolute position Position from stop codon Free energy [kcal/mol] Downstream of
AAAAACCCTTTTTAAAGGGTTTTTTTGTTTGTAT
     >>>>>    <<<<<
3874288..3874301
31..44
-7.9
ywfA
